Thiamine diphosphate biosynthesis in Levilactobacillus brevis (strain ATCC 367 / BCRC 12310 / CIP 105137 / JCM 1170 / LMG 11437 / NCIMB 947 / NCTC 947) (Lactobacillus brevis)

Class: Cofactor biosynthesis

Member: Probable tRNA sulfurtransferase, gene thiI (LVIS_1255), UniProt Q03R12, EC 2.8.1.4
  [ThiI sulfur-carrier protein]-S-sulfanyl-L-cysteine + a uridine in tRNA + 2 reduced [2Fe-2S]-[ferredoxin] + ATP + H(+) = [ThiI sulfur-carrier protein]-L-cysteine + a 4-thiouridine in tRNA + 2 oxidized [2Fe-2S]-[ferredoxin] + AMP + diphosphate [RHEA:24176]
  [ThiS sulfur-carrier protein]-C-terminal Gly-Gly-AMP + S-sulfanyl-L-cysteinyl-[cysteine desulfurase] + AH2 = [ThiS sulfur-carrier protein]-C-terminal-Gly-aminoethanethioate + L-cysteinyl-[cysteine desulfurase] + A + AMP + 2 H(+) [RHEA:43340]
  Location: Cytoplasm
  Function: Catalyzes the ATP-dependent transfer of a sulfur to tRNA to produce 4-thiouridine in position 8 of tRNAs, which functions as a near-UV photosensor. Also catalyzes the transfer of sulfur to the sulfur carrier protein ThiS, forming ThiS-thiocarboxylate. This is a step in the synthesis of thiazole, in the thiamine biosynthesis pathway. The sulfur is donated as persulfide by IscS.
  Evidence for the pathway: by sequence model

Sub-pathway: 4-methyl-5-(2-phosphoethyl)-thiazole from 5-(2-hydroxyethyl)-4-methylthiazole
Step 1 of 1: Hydroxyethylthiazole kinase, gene thiM (LVIS_2099), UniProt Q03NR9, EC 2.7.1.50
  5-(2-hydroxyethyl)-4-methylthiazole + ATP = 4-methyl-5-(2-phosphooxyethyl)-thiazole + ADP + H(+) [RHEA:24212]
  Cofactors: Mg(2+)
  Function: Catalyzes the phosphorylation of the hydroxyl group of 4-methyl-5-beta-hydroxyethylthiazole (THZ).
  Evidence for the pathway: by sequence model

Sub-pathway: thiamine phosphate from 4-amino-2-methyl-5-diphosphomethylpyrimidine and 4-methyl-5-(2-phosphoethyl)-thiazole
Step 1 of 1: Thiamine-phosphate synthase, gene thiE (LVIS_2097), UniProt Q03NS1, EC 2.5.1.3
  2-[(2R,5Z)-2-carboxy-4-methylthiazol-5(2H)-ylidene]ethyl phosphate + 4-amino-2-methyl-5-(diphosphooxymethyl)pyrimidine + 2 H(+) = thiamine phosphate + CO2 + diphosphate [RHEA:47844]
  2-(2-carboxy-4-methylthiazol-5-yl)ethyl phosphate + 4-amino-2-methyl-5-(diphosphooxymethyl)pyrimidine + 2 H(+) = thiamine phosphate + CO2 + diphosphate [RHEA:47848]
  4-methyl-5-(2-phosphooxyethyl)-thiazole + 4-amino-2-methyl-5-(diphosphooxymethyl)pyrimidine + H(+) = thiamine phosphate + diphosphate [RHEA:22328]
  Cofactors: Mg(2+)
  Function: Condenses 4-methyl-5-(beta-hydroxyethyl)thiazole monophosphate (THZ-P) and 2-methyl-4-amino-5-hydroxymethyl pyrimidine pyrophosphate (HMP-PP) to form thiamine monophosphate (TMP).
  Evidence for the pathway: by sequence model
